A KEGG ortholog group

[Functional classification]
  KEGG Orthology (KO) > Not Included in Pathway or Brite > Unclassified: genetic information processing > Viral proteins

This ortholog is Straboviridae homing endonuclease.
KEGG ortholog K27714
